Reaction: (R)-rosmarinate [side 1] = (R)-rosmarinate [side 2]
Mass and charge balanced. Transport between compartments.
Compounds:
- (R)-rosmarinate (MNXM731509; chebi:71493), C18H15O8, charge -1, SMILES O=C(/C=C/C1=CC=C(O)C(O)=C1)O[C@H](CC1=CC(O)=C(O)C=C1)C(=O)[O-]

The same reaction in each source database:
- ModelSEED: Rosmarinate [inside] = Rosmarinate [outside]

Names: TR_met597_c_m

Source identifiers: ModelSEED rxn33500
MetaNetX MNXR180324
